Target: EPHA2
Organism: Homo sapiens
Identifier: P29317
Protein name: Ephrin type-A receptor 2

Regulation collected from pathway and interaction resources:
1. EPHA2 (Ephrin type-A receptor 2) activates EPHA2 [DOMINO, HINT, HPRD, HPRD-phos, Kinexus, Lit-BM-17, PhosphoSite, SIGNOR, dbPTM, iPTMnet; PMID 19525919, 18797457, 20197042, 20505120, 27768280, 28065597, 29928781, 30110533, 31015204, 33235207, 34857764, 17192257, 18578522, 18669648, 18691976, 19415658, 19651622, 20058876, 20068231, 7890684, 7982920, 18387945, 17870612, 21538645, 24825902, 28581527, 32005975, 15951569, 17389395, 18083107, 19369195, 19534553]
2. EFNA1 (Ephrin-A1) activates EPHA2 [CellCall, CellChatDB, CellPhoneDB, CellTalkDB, DIP, DLRP, DOMINO, EMBRACE, Fantom5, HINT, HPMR, HPRD, ICELLNET, IntAct, Lit-BM-17, Ramilowski2015, SIGNOR, SPIKE, STRING, SignaLink3, Sparser, Wang, connectomeDB2020, iTALK; PMID 11248553, 14692877, 7973638, 8755474, 15114347, 20505120, 22244754, 8139691, 19525919, 19573808, 24003208, 11114742, 35124461, 9330863, 9576626, 18988627, 23331499]
3. PRKCA (Protein kinase C alpha type) inhibits EPHA2 [ACSN, PhosphoSite; PMID 11313945, 11447289, 11940581, 12040186, 12845332, 14585353, 15567848, 16488589, 17496910, 19568798, 19615955, 21386996, 6321473, 8321321, 32413552]
4. PRKCB (Protein kinase C beta type) inhibits EPHA2 [ACSN, PhosphoSite; PMID 11313945, 11447289, 11940581, 12040186, 12845332, 14585353, 15567848, 16488589, 17496910, 19568798, 19615955, 21386996, 6321473, 8321321]
5. PRKCZ (Protein kinase C zeta type) inhibits EPHA2 [ACSN, PhosphoSite; PMID 11313945, 11447289, 11940581, 12040186, 12845332, 14585353, 15567848, 16488589, 17496910, 19568798, 19615955, 21386996, 6321473, 8321321]
6. AKT1 (RAC-alpha serine/threonine-protein kinase) activates EPHA2 [HPRD, PhosphoSite, REACH, SIGNOR, dbPTM, iPTMnet, phosphoELM; PMID 25908849, 26158630, 33907562, 34006609, 34018641, 34445353, 29048432, 35869144, 17192257, 18691976, 19369195, 19573808]
7. EFNA5 (Ephrin-A5) activates EPHA2 [CellCall, CellChatDB, CellPhoneDB, CellTalkDB, DIP, DLRP, EMBRACE, Fantom5, HINT, HPMR, HPRD, ICELLNET, IntAct, REACH, Ramilowski2015, SIGNOR, STRING, Sparser, Wang, connectomeDB2020, iTALK; PMID 9330863, 15114347, 9245480, 20228801, 20505120, 33961781, 24003208, 11114742, 22570727]
8. EFNA2 (Ephrin-A2) activates EPHA2 [CellCall, CellChatDB, CellPhoneDB, CellTalkDB, DLRP, EMBRACE, Fantom5, HPRD, ICELLNET, Ramilowski2015, SIGNOR, STRING, SignaLink3, connectomeDB2020, iTALK; PMID 8755474, 15114347, 24003208, 11114742, 10072375, 18988627, 23331499, 9267020]
9. EFNA4 (Ephrin-A4) activates EPHA2 [CellCall, CellChatDB, CellPhoneDB, CellTalkDB, DLRP, EMBRACE, Fantom5, HPMR, HPRD, ICELLNET, Ramilowski2015, SignaLink3, Wang, connectomeDB2020, iTALK; PMID 10607706, 8755474, 9330863, 15114347, 24003208, 11114742, 23331499, 9576626]
10. EFNA3 (Ephrin-A3) activates EPHA2 [CellCall, CellChatDB, CellPhoneDB, CellTalkDB, DLRP, EMBRACE, Fantom5, HPMR, HPRD, ICELLNET, Ramilowski2015, SIGNOR, Wang, connectomeDB2020, iTALK; PMID 933086312907451, 15114347, 12907451, 9330863, 24003208, 11114742]
11. CBL (E3 ubiquitin-protein ligase CBL) inhibits EPHA2 [ACSN, BioGRID, HPRD, SIGNOR; PMID 10514377, 17635922, 12147253, 22509030, 12496371]
12. RPS6KA1 (Ribosomal protein S6 kinase alpha-1) acts on EPHA2 [PhosphoSite, REACH, RLIMS-P, Sparser, iPTMnet; PMID 26158630, 28957431, 32574556, 34803967]
13. ACP1 (Low molecular weight phosphotyrosine protein phosphatase) activates (majority of sources) or inhibits EPHA2 [HPRD, SIGNOR, SignaLink3, Wang; PMID 12167657, 21538645, 23331499]
14. SRC (Proto-oncogene tyrosine-protein kinase Src) activates (majority of sources) or inhibits EPHA2 [REACH, RLIMS-P, SIGNOR, Sparser, Wang, iPTMnet; PMID 24457997, 26788993, 28957431]
15. EGFR (Epidermal growth factor receptor) acts on EPHA2 [HPRD, PhosphoPoint, SPIKE; PMID 15657067, 17145710]
16. HGF (Hepatocyte growth factor) acts on EPHA2 [CellCall, REACH, Sparser; PMID 25908849, 28294115]
17. PTK2 (Focal adhesion kinase 1) activates EPHA2 [Cellinker, Cui2007, HPRD, Wang; PMID 19948216, 10655584]
18. SLA (Src-like-adapter) inhibits EPHA2 [HPRD, Lit-BM-17, SIGNOR; PMID 7543898, 24457997]
19. CAV1 (Caveolin-1) acts on EPHA2 [Cellinker; PMID 23951165]
20. EFNA4-EFNA3 acts on EPHA2 [EMBRACE, Ramilowski2015; PMID 933086312907451]
21. EFNB1 (Ephrin-B1) acts on EPHA2 [CellPhoneDB, ICELLNET; PMID 35922511]
22. EPHB6 (Ephrin type-B receptor 6) inhibits EPHA2 [SIGNOR; PMID 25239188]
23. RPS6KA3 (Ribosomal protein S6 kinase alpha-3) acts on EPHA2 [PhosphoSite, REACH, iPTMnet; PMID 26158630]
24. TP53 (Cellular tumor antigen p53) activates EPHA2 [SPIKE, Wang; PMID 18431400]
25. Signalling regulators without a cited paper, each inhibits EPHA2: BLK, FGR, FYN, HCK, LCK, LYN, YES1 [Wang]
26. Signalling regulators without a cited paper, each activates EPHA2: CDH1, CTNNA1, CTNNB1, CTNND1 [Wang]
27. TP53 (Cellular tumor antigen p53) induces transcription of EPHA2 [DoRothEA-A, DoRothEA-reviews, ExTRI, PAZAR, ReMap, RegNetwork, TFactS, TRED, TRRUST, DoRothEA confidence A; PMID 11641774, 17050670, 21394211, 23518503]
28. AR (Androgen receptor) regulates transcription of EPHA2 [HTRIdb; PMID 20610535]
29. ESR2 (Estrogen receptor beta) regulates transcription of EPHA2 [PAZAR; PMID 21235772]
30. ETS1 (Protein C-ets-1) regulates transcription of EPHA2 [PAZAR, ReMap, DoRothEA confidence B; PMID 20019798]
31. FOXO1 (Forkhead box protein O1) induces transcription of EPHA2 [ExTRI, NTNU.Curated; PMID 15688035]
32. HIC1 (Hypermethylated in cancer 1 protein) represses transcription of EPHA2 [ExTRI, HOCOMOCO, SIGNOR, TRRUST, DoRothEA confidence A; PMID 22184117]
33. MTA1 (Metastasis-associated protein MTA1) represses transcription of EPHA2 [ExTRI, SIGNOR, TRRUST; PMID 22184117]
34. PAX3 (Paired box protein Pax-3) induces transcription of EPHA2 [ExTRI, NTNU.Curated; PMID 15688035]
35. SMARCA4 (SWI/SNF-related matrix-associated actin-dependent regulator of chromatin subfamily A member 4) regulates transcription of EPHA2 [PAZAR; PMID 19505939]
36. TP63 (Tumor protein 63) induces transcription of EPHA2 [ExTRI, NTNU.Curated; PMID 11641774]
37. TP73 (Tumor protein p73) induces transcription of EPHA2 [ExTRI, NTNU.Curated, ReMap, DoRothEA confidence D; PMID 11641774]
38. hsa-miR-26b-5p targets the mRNA of EPHA2 [miRTarBase; PMID 21264258, 26191168, 26843134, 27746866]
39. hsa-miR-520d-3p targets the mRNA of EPHA2 [miRTarBase; PMID 24002999, 25063221]
40. Small molecules without a cited paper, each acts on EPHA2: 11167602, 216239, 3062316, 3081361 [CancerDrugsDB]
41. Phosphorylation at Ser570 by EPHA2 [HPRD, KEA, PhosphoSite, phosphoELM; PMID 17192257, 18669648, 18691976]
42. Dephosphorylation at Tyr575 by ACP1 [SIGNOR; PMID 21538645]
43. Phosphorylation at Tyr575 by ACP1 [SIGNOR; PMID 21538645]; EPHA2 [HPRD, PhosphoSite, phosphoELM]
44. Dephosphorylation at Tyr588 by ACP1 [SIGNOR; PMID 21538645]
45. Phosphorylation at Tyr588 by EPHA2 [HPRD, PhosphoSite, REACH, SIGNOR, phosphoELM; PMID 18387945, 35124461]; ACP1 [SIGNOR; PMID 21538645]
46. Dephosphorylation at Tyr594 by ACP1 [SIGNOR; PMID 21538645]
47. Phosphorylation at Tyr594 by SRC [REACH, RLIMS-P, SIGNOR, Sparser; PMID 24457997, 26788993]; EPHA2 [HPRD, PhosphoSite, SIGNOR, phosphoELM; PMID 18387945]; ACP1 [SIGNOR; PMID 21538645]
48. Phosphorylation at Tyr628 by EPHA2 [HPRD, PhosphoSite]
49. Phosphorylation at Tyr694 by EPHA2 [PhosphoSite]
50. Phosphorylation at Tyr735 by EPHA2 [KEA, PhosphoSite, SIGNOR; PMID 18387945]
51. Dephosphorylation at Tyr772 by ACP1 [SIGNOR; PMID 21538645]
52. Phosphorylation at Tyr772 by EPHA2 [HPRD, PhosphoSite, REACH, SIGNOR, phosphoELM; PMID 18387945, 33328764]; ACP1 [SIGNOR; PMID 21538645]
53. Phosphorylation at Ser892 by PRKCA [PhosphoSite]; PRKCB [PhosphoSite]; PRKCZ [PhosphoSite]
54. Phosphorylation at Ser897 by EPHA2 [HPRD, KEA, PhosphoSite, REACH, Sparser, phosphoELM; PMID 17192257, 18578522, 18669648, 18691976, 19415658, 19651622, 20058876, 20068231, 26158630, 29802988]; AKT1 [HPRD, PhosphoSite, REACH, SIGNOR, dbPTM, phosphoELM; PMID 29048432, 35869144, 17192257, 18691976, 19369195, 19573808]; RPS6KA1 [PhosphoSite, REACH, RLIMS-P, Sparser; PMID 26158630, 28957431, 32574556, 34803967]; RPS6KA3 [PhosphoSite, REACH; PMID 26158630]
55. Phosphorylation at Thr898 by EPHA2 [HPRD, KEA, PhosphoSite, phosphoELM; PMID 17192257, 18578522, 18669648, 18691976]
56. Phosphorylation at Ser899 by EPHA2 [HPRD, KEA, PhosphoSite, phosphoELM; PMID 17192257, 18578522, 18669648, 18691976, 19651622]
57. Phosphorylation at Ser901 by EPHA2 [HPRD, KEA, PhosphoSite, phosphoELM; PMID 17192257, 18578522, 18669648, 18691976, 19415658, 19651622, 20058876]
58. Phosphorylation at Tyr921 by EPHA2 [HPRD, PhosphoSite, phosphoELM]
59. Dephosphorylation at Tyr960 by ACP1 [SIGNOR; PMID 21538645]
60. Phosphorylation at Tyr960 by ACP1 [SIGNOR; PMID 21538645]; EPHA2 [HPRD, PhosphoSite]
61. Binding partners, no direction known: EPHA6 [HINT, IntAct; PMID 33961781, 35384245]; EPHA7 [HINT, IntAct; PMID 22036564, 33961781, 35384245]; INPPL1 [DIP, HINT; PMID 22244754]

Intercellular roles and location: adhesion, cell adhesion, cell surface, cell surface ligand, extracellular, intracellular, plasma membrane, plasma membrane transmembrane, receptor, tight junction, transmembrane
NetPath pathways: Epidermal growth factor receptor (EGFR)
SignaLink pathways: Receptor tyrosine kinase